MUC12: pathway-derived functional interactions
Reactome functional interaction network. Organism: Homo sapiens.

MUC12 is acted on by [catalysis] A4GNT, B3GNT2, B3GNT3, B3GNT4, B3GNT5, B3GNT6, B3GNT7, B3GNT8, B4GALT5, C1GALT1, C1GALT1C1, CHST4, GALNT1, GALNT10, GALNT11, GALNT12, GALNT13, GALNT14, GALNT15, GALNT2, GALNT3, GALNT4, GALNT5, GALNT6, GALNT7, GALNT8, GALNT9, GCNT1, GCNT3, GCNT4, ST3GAL1, ST3GAL2, ST3GAL3, ST3GAL4, ST6GAL1, ST6GALNAC2, ST6GALNAC4.
MUC12 is functionally linked, without direction, to [same complex, shared input] CLEC10A.